# Grandinol
KEGG compound C20207

## Properties
  Formula: C13H16O5
  Exact mass: 252.0998
  Mol weight: 252.26

## Classification
  Phytochemical compounds > Polyketides > Others > Phloroglucinols

## Cross-references
  CAS: 63861-11-0
  PubChem: 163311950
  KNApSAcK: C00000293
